Leptin drives glucose metabolism to promote cardiac protection via OPA1-mediated HDAC5 translocation and Glut4 transcription
Leptin drives glucose metabolism to promote cardiac protection via OPA1-mediated HDAC5 translocation and Glut4 transcription. Fan Yang, et al. Funct Integr Genomics. 2025 Jan 29;25(1). PMC11774999, F8

Schematic diagram of the leptin-OPA1-HDAC5-Glut4 signaling pathway

Automatic matches of the figure's words to Homo sapiens gene names (unchecked): OPA1, MED12, CASP1, CASP2, CASP4, CASP5, CASP6, CASP8, CASP9, CASP10, CASP12, CASP14, CASP3, CASP7, EIF2B5, RTRAF, HDAC5, ATP8A2, SLC2A4, MEF2A, MYEF2, MEF2C, MEF2D, MEF2B
